Text mining of the figure suggests these Homo sapiens genes: DLX3, TDO2, IDO1, KMO, KATNB1, F11R, TSTD1

Caption: Tryptophan catabolism via the KP. Metabolites measured by LC-MS are depicted in the blue ovals. Rate-limiting enzymes of the KP are depicted in the red rectangles and include tryptophan 2,3-dioxygenase (TDO) and indoleamine 2,3-dioxygenase (IDO). Other downstream enzymes of the KP are depicted in the dark gray rectangles and include kynureninase (Kyn), kynurenine aminotransferase (KAT), kynurenine monooxygenase (KMO) and 3-hydroxy anthranilic acid dioxygenase (3-HAA dioxygenase). Indole derivatives are depicted in the pink ovals and intermediates of the serotonin pathway, including 5-hydroxy tryptamine (5-HT), are depicted in the green ovals.
Paper: Kynurenine pathway metabolites predict subclinical atherosclerotic disease and new cardiovascular events in chronic kidney disease. Trista Benitez, et al. Clin Kidney J. 2022 Oct;15(10):1952-1965. PMC9494510, F1
Pathway figure: Kynurenine pathway metabolites predict subclinical atherosclerotic disease and new cardiovascular events in chronic kidney disease
